# flavanone 2-hydroxylase
KEGG ortholog K23135
Symbol: CYP93G2
EC: 1.14.14.162

## Functional classification
  KEGG Orthology (KO) > Brite Hierarchies > Protein families: metabolism > Cytochrome P450
  Enzymes > 1. Oxidoreductases > 1.14  Acting on paired donors, with incorporation or reduction of molecular oxygen > 1.14.14  With reduced flavin or flavoprotein as one donor, and incorporation of one atom of oxygen into the other donor > 1.14.14.162  flavanone 2-hydroxylase
  Cytochrome P450 > Cytochrome P450, plant type > CYP93 family

## Genes in model organisms
  Oryza sativa japonica (Japanese rice): 4339836

## Cross-references
  GO: 0033771

## References
  Du Y et al. CYP93G2 is a flavanone 2-hydroxylase required for C-glycosylflavone biosynthesis in rice. Plant Physiol 154:324-33 (2010) doi:10.1104/pp.110.161042
